PIGG: pathway-derived functional interactions
Reactome functional interaction network. Organism: Homo sapiens.

- PIGG is functionally linked, without direction, to [same complex] PIGF.